Complex: EB1-APC-mDia1 complex
Species: Mus musculus
Database: CORUM
Description: The authors showed that EB1 and APC interacted with mDia directly, through domains that were distinct from those that interact with each other.
Functions: cell migration; microtubule cytoskeleton organization; microtubule cytoskeleton
Cell line: brain
Purification: anti bait coimmunoprecipitation
Reference: PMID 15311282

Subunits (3):
- Diaph1 (diaphanous related formin 1): Protein diaphanous homolog 1 
- Mapre1 (microtubule-associated protein, RP/EB family, member 1): Microtubule-associated protein RP/EB family member 1 
- Apc (APC, WNT signaling pathway regulator): Adenomatous polyposis coli protein
